Sphingolipid metabolism in Mus musculus (Mouse)

Class: Sphingolipid metabolism

Member: Beta-1,4 N-acetylgalactosaminyltransferase 1, gene B4galnt1, UniProt Q09200, EC 2.4.1.92
  a ganglioside GM3 (d18:1(4E)) + UDP-N-acetyl-alpha-D-galactosamine => a ganglioside GM2 (d18:1(4E)) + UDP + H(+) [RHEA:12588] PMID:8855236
  a ganglioside GD3 (d18:1(4E)) + UDP-N-acetyl-alpha-D-galactosamine => a ganglioside GD2 (d18:1(4E)) + UDP + H(+) [RHEA:41816]
  a ganglioside GM3 + UDP-N-acetyl-alpha-D-galactosamine => a ganglioside GM2 + UDP + H(+) [RHEA:43268]
  a ganglioside GD3 + UDP-N-acetyl-alpha-D-galactosamine => a ganglioside GD2 + UDP + H(+) [RHEA:43272]
  a ganglioside GD1a + UDP-N-acetyl-alpha-D-galactosamine => a ganglioside GalNAc-GD1a + UDP + H(+) [RHEA:43276]
  a ganglioside GT3 (d18:1(4E)) + UDP-N-acetyl-alpha-D-galactosamine => a ganglioside GT2 (d18:1(4E)) + UDP + H(+) [RHEA:47580]
  a beta-D-Gal-(1->4)-beta-D-Glc-(1<->1)-Cer(d18:1(4E)) + UDP-N-acetyl-alpha-D-galactosamine => a ganglioside GA2 (d18:1(4E)) + UDP + H(+) [RHEA:47564]
  a neolactoside IV(3)-alpha-NeuGc-nLc4Cer + UDP-N-acetyl-alpha-D-galactosamine => a neolactoside IV(4)-beta-GalNAc-IV(3)-alpha-NeuGc-nLc4Cer + UDP + H(+) [RHEA:43300]
  Location: Golgi apparatus membrane; Single-pass type II membrane protein
  Function: Involved in the biosynthesis of gangliosides GM2, GD2 and GA2.
  Function: Involved in the biosynthesis of gangliosides GM2, GD2, GT2 and GA2 from GM3, GD3, GT3 and GA3, respectively.
  Evidence for the pathway: experimental (PMID:8855236)
Member: Beta-1,4-galactosyltransferase 5, gene B4galt5, UniProt Q9JMK0, EC 2.4.1.-, 2.4.1.274
  a beta-D-glucosyl-(1<->1')-N-acylsphing-4-enine + UDP-alpha-D-galactose => a beta-D-Gal-(1->4)-beta-D-Glc-(1<->1)-Cer(d18:1(4E)) + UDP + H(+) [RHEA:31495] PMID:20574042, PMID:21057870, PMID:23882130, PMID:30114188
  Cofactors: Mn(2+)
  Location: Golgi apparatus, Golgi stack membrane; Single-pass type II membrane protein. Golgi apparatus
  Function: Catalyzes the synthesis of lactosylceramide (LacCer) via the transfer of galactose from UDP-galactose to glucosylceramide (GlcCer) (PubMed:21057870, PubMed:23882130, PubMed:30114188). LacCer is the starting point in the biosynthesis of all gangliosides (membrane-bound glycosphingolipids) which play pivotal roles in the CNS including neuronal maturation and axonal and myelin formation (PubMed:30114188). Plays a role in the glycosylation of BMPR1A and regulation of its protein stability (PubMed:29415997). Essential for extraembryonic development during early embryogenesis (PubMed:20574042, PubMed:21057870).
Member: Beta-1,4-galactosyltransferase 6, gene B4galt6, UniProt Q9WVK5, EC 2.4.1.-, 2.4.1.274
  a beta-D-glucosyl-(1<->1')-N-acylsphing-4-enine + UDP-alpha-D-galactose => a beta-D-Gal-(1->4)-beta-D-Glc-(1<->1)-Cer(d18:1(4E)) + UDP + H(+) [RHEA:31495] PMID:23882130, PMID:30114188
  Cofactors: Mn(2+), Mg(2+), Ca(2+)
  Regulation: Inhibited by EDTA.
  Location: Golgi apparatus, Golgi stack membrane; Single-pass type II membrane protein
  Function: Catalyzes the synthesis of lactosylceramide (LacCer) via the transfer of galactose from UDP-galactose to glucosylceramide (GlcCer) (PubMed:23882130, PubMed:30114188). LacCer is the starting point in the biosynthesis of all gangliosides (membrane-bound glycosphingolipids) which play pivotal roles in the CNS including neuronal maturation and axonal and myelin formation (PubMed:30114188).
Member: Lysosomal acid glucosylceramidase, gene Gba1, UniProt P17439, EC 3.2.1.45, 2.4.1.-, 3.2.1.-, 3.2.1.46
  a beta-D-glucosyl-(1<->1')-N-acylsphing-4-enine + H2O => an N-acylsphing-4-enine + D-glucose [RHEA:13269] PMID:24211208
  a beta-D-galactosyl-(1<->1')-N-acylsphing-4-enine + H2O => D-galactose + an N-acylsphing-4-enine [RHEA:14297]
  cholesteryl 3-beta-D-glucoside + H2O => cholesterol + D-glucose [RHEA:11956] PMID:24211208
  a beta-D-glucosyl-(1<->1')-N-acylsphing-4-enine + cholesterol <=> cholesteryl 3-beta-D-glucoside + an N-acylsphing-4-enine [RHEA:58264] PMID:24211208
  beta-D-glucosyl-(1<->1')-N-hexadecanoylsphing-4-enine + cholesterol <=> cholesteryl 3-beta-D-glucoside + N-hexadecanoylsphing-4-enine [RHEA:58316] PMID:24211208
  beta-D-glucosyl-N-(9Z-octadecenoyl)-sphing-4E-enine + cholesterol <=> N-(9Z-octadecenoyl)-sphing-4-enine + cholesteryl 3-beta-D-glucoside [RHEA:58324]
  beta-D-glucosyl-N-octanoylsphing-4E-enine + cholesterol <=> N-octanoylsphing-4-enine + cholesteryl 3-beta-D-glucoside [RHEA:70303]
  beta-D-glucosyl-N-dodecanoylsphing-4-enine + cholesterol <=> N-dodecanoylsphing-4-enine + cholesteryl 3-beta-D-glucoside [RHEA:70307]
  beta-D-glucosyl-(1<->1)-N-octadecanoylsphing-4-enine + cholesterol <=> cholesteryl 3-beta-D-glucoside + N-octadecanoylsphing-4-enine [RHEA:70311]
  beta-D-glucosyl-(1<->1')-N-(15Z-tetracosenoyl)-sphing-4-enine + cholesterol <=> N-(15Z-tetracosenoyl)-sphing-4-enine + cholesteryl 3-beta-D-glucoside [RHEA:70315]
  a beta-D-galactosyl-(1<->1')-N-acylsphing-4-enine + cholesterol <=> cholesteryl 3-beta-D-galactoside + an N-acylsphing-4-enine [RHEA:70235]
  1-(beta-D-galactosyl)-N-dodecanoylsphing-4-enine + cholesterol <=> cholesteryl 3-beta-D-galactoside + N-dodecanoylsphing-4-enine [RHEA:70255]
  a beta-D-xylosyl-(1<->1')-N-acylsphing-4-enine + cholesterol => cholesteryl 3-beta-D-xyloside + an N-acylsphing-4-enine [RHEA:70239]
  beta-D-xylosyl-(1<->1')-N-(9Z-octadecenoyl)-sphing-4-enine + cholesterol => cholesteryl 3-beta-D-xyloside + N-(9Z-octadecenoyl)-sphing-4-enine [RHEA:70251]
  Regulation: Inhibited by conduritol B epoxide/CBE.
  Location: Lysosome membrane; Peripheral membrane protein; Lumenal side
  Evidence for the pathway: experimental (PMID:24211208)
Member: Sphingomyelin synthase-related protein 1, gene Samd8, UniProt Q9DA37, EC 2.7.8.-, 3.1.4.62
  a 1,2-diacyl-sn-glycero-3-phosphoethanolamine + H2O => phosphoethanolamine + a 1,2-diacyl-sn-glycerol + H(+) [RHEA:78951] PMID:40998032
  an N-acylsphing-4-enine + a 1,2-diacyl-sn-glycero-3-phosphoethanolamine => an N-acylsphing-4-enine 1-phosphoethanolamine + a 1,2-diacyl-sn-glycerol [RHEA:36079] PMID:25605874
  an N-acylsphinganine + a 1,2-diacyl-sn-glycero-3-phosphoethanolamine => an N-acylsphinganine-1-phosphoethanolamine + a 1,2-diacyl-sn-glycerol [RHEA:42136]
  an N-acyl-(4R)-4-hydroxysphinganine + a 1,2-diacyl-sn-glycero-3-phosphoethanolamine => an N-acyl-(4R)-4-hydroxysphinganine-1-phosphoethanolamine + a 1,2-diacyl-sn-glycerol [RHEA:42148]
  N-hexadecanoylsphinganine + a 1,2-diacyl-sn-glycero-3-phosphoethanolamine => N-hexadecanoyl-sphinganine-1-phosphoethanolamine + a 1,2-diacyl-sn-glycerol [RHEA:42128]
  N-hexadecanoyl-(4R)-hydroxysphinganine + a 1,2-diacyl-sn-glycero-3-phosphoethanolamine => N-hexadecanoyl-(4R)-hydroxysphinganine-1-phosphoethanolamine + a 1,2-diacyl-sn-glycerol [RHEA:42144]
  Location: Endoplasmic reticulum membrane; Multi-pass membrane protein
  Evidence for the pathway: curator inference (PMID:25605874)
Member: Phosphatidylcholine:ceramide cholinephosphotransferase 1, gene Sgms1, UniProt Q8VCQ6, EC 2.7.8.27, 2.7.8.48, 3.1.4.3, 3.1.4.62
  an N-acylsphing-4-enine + a 1,2-diacyl-sn-glycero-3-phosphocholine <=> a sphingomyelin + a 1,2-diacyl-sn-glycerol [RHEA:18765] PMID:27892528
  1-(9Z-octadecenoyl)-2-acyl-sn-3-glycerol + a sphingomyelin <=> a 1-(9Z-octadecenoyl)-2-acyl-sn-glycero-3-phosphocholine + an N-acylsphing-4-enine [RHEA:43320]
  N-hexadecanoylsphinganine + a 1,2-diacyl-sn-glycero-3-phosphocholine <=> N-hexadecanoyl-sphinganine-1-phosphocholine + a 1,2-diacyl-sn-glycerol [RHEA:41796]
  N-hexadecanoyl-(4R)-hydroxysphinganine + a 1,2-diacyl-sn-glycero-3-phosphocholine <=> N-hexadecanoyl-(4R)-hydroxysphinganine-phosphocholine + a 1,2-diacyl-sn-glycerol [RHEA:42140]
  a 1,2-diacyl-sn-glycero-3-phosphocholine + H2O => phosphocholine + a 1,2-diacyl-sn-glycerol + H(+) [RHEA:10604]
  a 1,2-diacyl-sn-glycero-3-phosphoethanolamine + H2O => phosphoethanolamine + a 1,2-diacyl-sn-glycerol + H(+) [RHEA:78951]
  an N-acylsphing-4-enine + a 1,2-diacyl-sn-glycero-3-phosphoethanolamine => an N-acylsphing-4-enine 1-phosphoethanolamine + a 1,2-diacyl-sn-glycerol [RHEA:36079] PMID:25605874
  1,2-diacyl-glycero-3-phosphocholine + an N-acylsphing-4-enine => a sphingomyelin + a 1,2-diacylglycerol [RHEA:41460]
  1-hexadecanoyl-2-(9Z-octadecenoyl)-sn-glycero-3-phosphocholine + H2O => 1-hexadecanoyl-2-(9Z-octadecenoyl)-sn-glycerol + phosphocholine + H(+) [RHEA:78939]
  1,2-di-(9Z-octadecenoyl)-sn-glycero-3-phosphocholine + H2O => 1,2-di-(9Z-octadecenoyl)-sn-glycerol + phosphocholine + H(+) [RHEA:78947]
  1-hexadecanoyl-2-(9Z-octadecenoyl)-sn-glycero-3-phosphoethanolamine + H2O => 1-hexadecanoyl-2-(9Z-octadecenoyl)-sn-glycerol + phosphoethanolamine + H(+) [RHEA:86395]
  Location: Golgi apparatus membrane; Multi-pass membrane protein
  Evidence for the pathway: experimental (PMID:27892528)
Member: Phosphatidylcholine:ceramide cholinephosphotransferase 2, gene Sgms2, UniProt Q9D4B1, EC 2.7.8.27, 2.7.8.48, 3.1.4.3, 3.1.4.62
  an N-acylsphing-4-enine + a 1,2-diacyl-sn-glycero-3-phosphocholine <=> a sphingomyelin + a 1,2-diacyl-sn-glycerol [RHEA:18765] PMID:22580896
  an N-acylsphinganine + a 1,2-diacyl-sn-glycero-3-phosphocholine <=> an N-acylsphinganine-1-phosphocholine + a 1,2-diacyl-sn-glycerol [RHEA:44620]
  an N-acyl-(4R)-4-hydroxysphinganine + a 1,2-diacyl-sn-glycero-3-phosphocholine <=> an N-acyl-(4R)-4-hydroxysphinganine-phosphocholine + a 1,2-diacyl-sn-glycerol [RHEA:42152]
  an N-acylsphinganine + a 1,2-diacyl-sn-glycero-3-phosphoethanolamine => an N-acylsphinganine-1-phosphoethanolamine + a 1,2-diacyl-sn-glycerol [RHEA:42136]
  an N-acyl-(4R)-4-hydroxysphinganine + a 1,2-diacyl-sn-glycero-3-phosphoethanolamine => an N-acyl-(4R)-4-hydroxysphinganine-1-phosphoethanolamine + a 1,2-diacyl-sn-glycerol [RHEA:42148]
  1,2-dihexadecanoyl-sn-glycero-3-phosphocholine + an N-acylsphing-4-enine <=> 1,2-dihexadecanoyl-sn-glycerol + a sphingomyelin [RHEA:43324]
  1-(9Z-octadecenoyl)-2-acyl-sn-3-glycerol + a sphingomyelin <=> a 1-(9Z-octadecenoyl)-2-acyl-sn-glycero-3-phosphocholine + an N-acylsphing-4-enine [RHEA:43320]
  N-hexadecanoylsphinganine + a 1,2-diacyl-sn-glycero-3-phosphocholine <=> N-hexadecanoyl-sphinganine-1-phosphocholine + a 1,2-diacyl-sn-glycerol [RHEA:41796]
  N-hexadecanoyl-(4R)-hydroxysphinganine + a 1,2-diacyl-sn-glycero-3-phosphocholine <=> N-hexadecanoyl-(4R)-hydroxysphinganine-phosphocholine + a 1,2-diacyl-sn-glycerol [RHEA:42140]
  N-hexadecanoylsphinganine + a 1,2-diacyl-sn-glycero-3-phosphoethanolamine => N-hexadecanoyl-sphinganine-1-phosphoethanolamine + a 1,2-diacyl-sn-glycerol [RHEA:42128]
  N-hexadecanoyl-(4R)-hydroxysphinganine + a 1,2-diacyl-sn-glycero-3-phosphoethanolamine => N-hexadecanoyl-(4R)-hydroxysphinganine-1-phosphoethanolamine + a 1,2-diacyl-sn-glycerol [RHEA:42144]
  a 1,2-diacyl-sn-glycero-3-phosphoethanolamine + H2O => phosphoethanolamine + a 1,2-diacyl-sn-glycerol + H(+) [RHEA:78951]
  a 1,2-diacyl-sn-glycero-3-phosphocholine + H2O => phosphocholine + a 1,2-diacyl-sn-glycerol + H(+) [RHEA:10604]
  an N-acylsphing-4-enine + a 1,2-diacyl-sn-glycero-3-phosphoethanolamine => an N-acylsphing-4-enine 1-phosphoethanolamine + a 1,2-diacyl-sn-glycerol [RHEA:36079]
  1,2-diacyl-glycero-3-phosphocholine + an N-acylsphing-4-enine => a sphingomyelin + a 1,2-diacylglycerol [RHEA:41460]
  an N-acyl-sphingoid base + a 1,2-diacyl-sn-glycero-3-phosphocholine => an N-(acyl)-sphingosylphosphocholine + a 1,2-diacyl-sn-glycerol [RHEA:81451]
  1,2-dihexadecanoyl-sn-glycero-3-phosphocholine + H2O => 1,2-dihexadecanoyl-sn-glycerol + phosphocholine + H(+) [RHEA:45304]
  1-hexadecanoyl-2-(9Z-octadecenoyl)-sn-glycero-3-phosphocholine + H2O => 1-hexadecanoyl-2-(9Z-octadecenoyl)-sn-glycerol + phosphocholine + H(+) [RHEA:78939]
  1,2-di-(9Z-octadecenoyl)-sn-glycero-3-phosphocholine + H2O => 1,2-di-(9Z-octadecenoyl)-sn-glycerol + phosphocholine + H(+) [RHEA:78947]
  1-hexadecanoyl-2-(9Z-octadecenoyl)-sn-glycero-3-phosphoethanolamine + H2O => 1-hexadecanoyl-2-(9Z-octadecenoyl)-sn-glycerol + phosphoethanolamine + H(+) [RHEA:86395]
  1,2-di-(9Z-octadecenoyl)-sn-glycero-3-phosphoethanolamine + H2O => phosphoethanolamine + 1,2-di-(9Z-octadecenoyl)-sn-glycerol + H(+) [RHEA:78955]
  Location: Cell membrane; Multi-pass membrane protein. Golgi apparatus membrane; Multi-pass membrane protein
  Evidence for the pathway: by similarity
